One subsystem of papla-GEM, a genome-scale metabolic model of Papiliotrema laurentii: 15 reactions and 12 genes.

1. 4-aminobutyrate transaminase, EC 2.6.1.19
   2-oxoglutarate + gamma-aminobutyrate -> L-glutamate + succinic semialdehyde  (cytoplasm)
   Genes: PAPLA_02875

2. aldehyde dehydrogenase (acetaldehyde, NADP), EC 1.2.1.4
   acetaldehyde + H2O + NADP(+) -> acetate + 2 H+ + NADPH  (cytoplasm)
   Genes: PAPLA_01760 or PAPLA_02435 or PAPLA_03515 or PAPLA_04152 or PAPLA_04722 or PAPLA_05667

3. aldehyde dehydrogenase (acetylaldehyde, NAD), EC 1.2.1.5
   acetaldehyde + H2O + NAD -> acetate + 2 H+ + NADH  (mitochondrion)
   Genes: PAPLA_00036 or PAPLA_01760 or PAPLA_02435 or PAPLA_03515 or PAPLA_04152 or PAPLA_04722 or PAPLA_05667

4. aldehyde dehydrogenase (acetylaldehyde, NADP), EC 1.2.1.5
   acetaldehyde + H2O + NADP(+) -> acetate + 2 H+ + NADPH  (mitochondrion)
   Genes: PAPLA_00036 or PAPLA_01760 or PAPLA_02435 or PAPLA_03515 or PAPLA_04152 or PAPLA_04722 or PAPLA_05667

5. aldehyde dehydrogenase (indole-3-acetaldehyde, NAD), EC 1.2.1.5
   H2O + indol-3-ylacetaldehyde + NAD -> 2 H+ + indole-3-acetate + NADH  (mitochondrion)
   Genes: PAPLA_00036 or PAPLA_01760 or PAPLA_02435 or PAPLA_03515 or PAPLA_04152 or PAPLA_04722 or PAPLA_05667

6. aldehyde dehydrogenase (indole-3-acetaldehyde, NADP), EC 1.2.1.4
   H2O + indol-3-ylacetaldehyde + NADP(+) -> 2 H+ + indole-3-acetate + NADPH  (cytoplasm)
   Genes: PAPLA_01760 or PAPLA_02435 or PAPLA_03515 or PAPLA_04152 or PAPLA_04722 or PAPLA_05667

7. aldehyde dehydrogenase (indole-3-acetaldehyde, NADP), EC 1.2.1.5
   H2O + indol-3-ylacetaldehyde + NADP(+) -> 2 H+ + indole-3-acetate + NADPH  (mitochondrion)
   Genes: PAPLA_00036 or PAPLA_01760 or PAPLA_02435 or PAPLA_03515 or PAPLA_04152 or PAPLA_04722 or PAPLA_05667

8. aldehyde dehydrogenase (phenylacetaldehyde, NAD), EC 1.2.1.3
   H2O + NAD + phenylacetaldehyde -> 2 H+ + NADH + phenylacetic acid  (cytoplasm)
   Genes: PAPLA_01760 or PAPLA_02435 or PAPLA_03515 or PAPLA_04152 or PAPLA_04722 or PAPLA_05667

9. Aminobutyraldehyde dehydrogenase, EC 1.2.1.5
   4-aminobutanal + H2O + NAD -> gamma-aminobutyrate + 2 H+ + NADH  (mitochondrion)
   Genes: PAPLA_00036 or PAPLA_01760 or PAPLA_02435 or PAPLA_03515 or PAPLA_04152 or PAPLA_04722 or PAPLA_05667

10. spermidine synthase, EC 2.5.1.16
   putrescine + S-adenosylmethioninamine -> 5'-S-methyl-5'-thioadenosine + H+ + spermidine  (cytoplasm)
   Genes: PAPLA_00423 or PAPLA_04405

11. spermine synthase, EC 2.5.1.22
   S-adenosylmethioninamine + spermidine -> 5'-S-methyl-5'-thioadenosine + H+ + spermine  (cytoplasm)
   Genes: PAPLA_00423 or PAPLA_04405

12. poylamine oxidase, EC 1.5.3.17
   H2O + oxygen + spermine -> 3-aminopropanal + hydrogen peroxide + spermidine  (cytoplasm)
   Genes: PAPLA_00514

13. aldehyde dehydrogenase (3-aminopropanal, NAD), EC 1.2.1.3
   3-aminopropanal + H2O + NAD -> beta-alanine + 2 H+ + NADH  (cytoplasm)
   Genes: PAPLA_01760 or PAPLA_02435 or PAPLA_03515 or PAPLA_04152 or PAPLA_04722 or PAPLA_05667

14. pantothenate synthase, EC 6.3.2.1
   (R)-pantoate + ATP + beta-alanine -> (R)-pantothenate + AMP + diphosphate + H+  (cytoplasm)
   Genes: PAPLA_02414

15. acetaldehyde dehydrogenase, EC 1.2.1.3
   acetaldehyde + H2O + NAD -> acetate + H+ + NADH  (cytoplasm)
   Genes: PAPLA_00036 or PAPLA_01760 or PAPLA_02435 or PAPLA_03515 or PAPLA_04152 or PAPLA_04722 or PAPLA_05667

Subsystem: beta-Alanine metabolism